D-phenylglycine degradation (MetaCyc pathway; reactions matched in BKMS-react)

- aminobutyraldehyde dehydrogenase (EC 1.2.1.19) [Homo sapiens ALDH1A1, ALDH9A1, ALDH2; Mus musculus Aldh1a1, Aldh9a1, Aldh2; Escherichia coli K-12 patD, puuC; Arabidopsis thaliana ALDH10A8, ALDH10A9]; succinate-semialdehyde dehydrogenase (NAD+) (EC 1.2.1.24) [Homo sapiens ALDH2, ALDH5A1; Mus musculus Aldh2, Aldh5a1; Escherichia coli K-12 puuC; Arabidopsis thaliana ALDH5F1]; benzaldehyde dehydrogenase (NAD+) (EC 1.2.1.28) [Homo sapiens ALDH1A1, ALDH1B1, ALDH3A1, ALDH3B1; Mus musculus Aldh1a1, Aldh1b1, Aldh3a1, Aldh3b1; Bacillus subtilis subsp. subtilis str. 168 yfmT]; aryl-aldehyde dehydrogenase (EC 1.2.1.29); aldehyde dehydrogenase (NAD+) (EC 1.2.1.3) [Homo sapiens ALDH1A1, ALDH1B1, ALDH3A2, ALDH3B2, ALDH7A1, ALDH9A1, ALDH2; Mus musculus Aldh1a1, Aldh1a7, Aldh1b1, Aldh3a2, Aldh3b2, Aldh3b3, Aldh7a1, Aldh9a1, Aldh2; Saccharomyces cerevisiae S288C ALD2, ALD3, HFD1; Arabidopsis thaliana ALDH22A1, ALDH2B4, ALDH2B7, ALDH2C4, ALDH3F1, ALDH3H1, ALDH3I1, ALDH7B4; Bacillus subtilis subsp. subtilis str. 168 ywdH, aldX, dhaS, aldY]; L-aminoadipate-semialdehyde dehydrogenase (EC 1.2.1.31) [Homo sapiens ALDH7A1; Mus musculus Aldh7a1; Saccharomyces cerevisiae S288C LYS2]; retinal dehydrogenase (EC 1.2.1.36) [Homo sapiens ALDH1A1, ALDH1A2, ALDH1A3, ALDH1B1, ALDH2; Mus musculus Aldh1a1, Aldh1a2, Aldh1a3, Aldh1b1, Aldh2]; long-chain-aldehyde dehydrogenase (EC 1.2.1.48) [Homo sapiens ALDH3B1, ALDH3B2; Mus musculus Aldh3b1, Aldh3b2]; aldehyde dehydrogenase [NAD(P)+] (EC 1.2.1.5) [Homo sapiens ALDH3A1, ALDH3B1; Mus musculus Aldh3a1, Aldh3b1; Saccharomyces cerevisiae S288C ALD4]; 4-hydroxybenzaldehyde dehydrogenase (NAD+) (EC 1.2.1.64) [Saccharomyces cerevisiae S288C HFD1]; salicylaldehyde dehydrogenase (EC 1.2.1.65); vanillin dehydrogenase (EC 1.2.1.67) [Bacillus subtilis subsp. subtilis str. 168 yfmT]; fluoroacetaldehyde dehydrogenase (EC 1.2.1.69); aldehyde ferredoxin oxidoreductase (EC 1.2.7.5); alcohol dehydrogenase (EC 1.1.1.1) [Homo sapiens ADH1A, ADH1B, ADH1C, ADH6, ADH7, ADH5; Mus musculus Adh1, Adh7, Adh5; Saccharomyces cerevisiae S288C ADH1, ADH2, ADH3, ADH4, ADH5, SFA1; Escherichia coli K-12 yiaY, adhE, adhP, eutG, frmA; Arabidopsis thaliana ADH1, At1g22430, At1g22440, At1g32780, At1g64710, At4g22110, At5g24760, At5g42250, ADH2]: an aromatic aldehyde + NAD+ + H2O = an aromatic acid + NADH + H+
   note: general reaction; natural substrates
   ids: KEGG R01419,R01486; MetaCyc ARYL-ALDEHYDE-DEHYDROGENASE-RXN,BENZALDEHYDE-DEHYDROGENASE-NAD+-RXN; SABIO-RK 1606; BRENDA BR29397,BR36777
- D-4-hydroxyphenylglycine transaminase (EC 2.6.1.72): D-phenylglycine + 2-oxoglutarate = phenylglyoxylate + L-glutamate
   note: natural substrates
   ids: MetaCyc RXN-21531; BRENDA BS457144
- pyruvate decarboxylase (EC 4.1.1.1) [Arabidopsis thaliana PDC1, PDC2, PDC3, PDC4]; benzoylformate decarboxylase (EC 4.1.1.7); branched-chain-2-oxoacid decarboxylase (EC 4.1.1.72) [Saccharomyces cerevisiae S288C ARO10, PDC1, PDC5, PDC6, THI3]; indolepyruvate decarboxylase (EC 4.1.1.74) [Saccharomyces cerevisiae S288C ARO10, PDC1, PDC5, PDC6]: phenylglyoxylate = benzaldehyde + CO2
   note: natural substrates
   ids: KEGG R01764; MetaCyc BENZOYLFORMATE-DECARBOXYLASE-RXN; SABIO-RK 1863; BRENDA BR331
Gene names in square brackets are Swiss-Prot proteins with that EC number.